L-Tetrahydro-folic acid + L-Serine = 5,10-Methylene-tetrahydro-folic acid + Glycine + H2O ( Folate metabolism )
Source: INOH, through Pathway Commons. Organism: Homo sapiens.
These relations were computed from reaction records, so a cited paper may support only one of the underlying steps. Where INOH names a whole class, such as kinases, every member is listed, tested or not.

Relations between its molecules:
- Each of L-Tetrahydro-folic acid, (6R)-5,10-methylenetetrahydrofolic acid is consumed under control of SHMT1, SHMT2.
- Each of glycine, L-serine is consumed under control of SHMT1, SHMT2 [PMID 8505317, 8611185, 9038835].
- L-Tetrahydro-folic acid is used to produce (6R)-5,10-methylenetetrahydrofolic acid, glycine.
- glycine is used to produce L-Tetrahydro-folic acid; L-serine [PMID 8505317, 8611185, 9038835].
- L-serine is used to produce glycine [PMID 8505317, 8611185, 9038835]; (6R)-5,10-methylenetetrahydrofolic acid.
- (6R)-5,10-methylenetetrahydrofolic acid is used to produce L-Tetrahydro-folic acid, L-serine.
- Each of SHMT1, SHMT2 controls production of (6R)-5,10-methylenetetrahydrofolic acid, L-Tetrahydro-folic acid; glycine [PMID 627563, 8505317, 8611185, 9038835]; L-serine [PMID 8505317, 8611185, 9038835].
- L-Tetrahydro-folic acid reacts with L-serine.
- glycine reacts with (6R)-5,10-methylenetetrahydrofolic acid.

Genes (2): SHMT1, SHMT2
Small molecules (4): (6R)-5,10-methylenetetrahydrofolic acid; L-Tetrahydro-folic acid; L-serine; glycine